Effect of Impaired Polyamine Transport on Pneumococcal Transcriptome
The Effect of Impaired Polyamine Transport on Pneumococcal Transcriptome. Mary F. Nakamya, et al. Pathogens. 2021 Oct;10(10):1322. PMC8540371, F4

Intersection between polyamine metabolism, stress responses, carbohydrate metabolism, and CPS/PG production in S. pneumoniae. Multi-step reactions are shown as dotted arrows, (blue represents upregulated while red represents downregulated reactions). Deletion of the polyamine transporter results in reduced intracellular polyamine levels (red oval), impairing the redox system (light green rectangle), rendering the pneumococci susceptible to NO and H2O2 stress (dark green oval). The stressful conditions alter gene regulation (orange rectangle) to limit processes (grey square; glycolysis, pyrimidine, and amino sugar nucleotide synthesis) that yield precursors for CPS and PG synthesis (yellow vertical rectangle). A shift to the PPP could be to limit production of precursors for synthesis of CPS and PG, to save energy for redox homeostasis (dark blue vertical rectangle; ADS, PPP, and GSH metabolism) and cation inflow. Influx of carbohydrates via phosphotransferase systems (PTS) that promote synthesis of glycolysis is inhibited in favor of inflow of carbohydrates which favor the Leloir pathway and tagatose pathways (light blue rectangle), probably to provide PPP intermediates.
